# MTNR1B
Organism: Homo sapiens

Complexes listed under this subunit:
1. MTNR1B homodimer complex: MTNR1B x2 [CORUM, PDB; PMID 15266022; PDB:6me8, PDB:6me9, PDB:6me6, PDB:6me7]